Organism: Homo sapiens

Subunits:
Ski oncogene (SKI, UniProt P12755). May play a role in terminal differentiation of skeletal muscle cells but not in the determination of cells to the myogenic lineage. Functions as a repressor of TGF-beta signaling.
Mothers against decapentaplegic homolog 3 (SMAD3, UniProt P84022). Receptor-regulated SMAD (R-SMAD) that is an intracellular signal transducer and transcriptional modulator activated by TGF-beta (transforming growth factor) and activin type 1 receptor kinases. Binds the TRE element in the promoter region of many genes that are regulated by TGF-beta and, on formation of the SMAD3/SMAD4 complex, activates transcription. Also can form a SMAD3/SMAD4/JUN/FOS complex at the AP-1/SMAD site to regulate TGF-beta-mediated transcription. Has an inhibitory effect on wound healing probably by modulating both growth and migration of primary keratinocytes and by altering the TGF-mediated chemotaxis of monocytes. This effect on wound healing appears to be hormone-sensitive. Regulator of chondrogenesis and osteogenesis and inhibits early healing of bone fractures. Positively regulates PDPK1 kinase activity by stimulating its dissociation from the 14-3-3 protein YWHAQ which acts as a negative regulator.
Mothers against decapentaplegic homolog 4 (SMAD4, UniProt Q13485). In muscle physiology, plays a central role in the balance between atrophy and hypertrophy. When recruited by MSTN, promotes atrophy response via phosphorylated SMAD2/4. MSTN decrease causes SMAD4 release and subsequent recruitment by the BMP pathway to promote hypertrophy via phosphorylated SMAD1/5/8. Acts synergistically with SMAD1 and YY1 in bone morphogenetic protein (BMP)-mediated cardiac-specific gene expression. Binds to SMAD binding elements (SBEs) (5'-GTCT/AGAC-3') within BMP response element (BMPRE) of cardiac activating regions (By similarity). Common SMAD (co-SMAD) is the coactivator and mediator of signal transduction by TGF-beta (transforming growth factor). Component of the heterotrimeric SMAD2/SMAD3-SMAD4 complex that forms in the nucleus and is required for the TGF-mediated signaling. Promotes binding of the SMAD2/SMAD4/FAST-1 complex to DNA and provides an activation function required for SMAD1 or SMAD2 to stimulate transcription. Component of the multimeric SMAD3/SMAD4/JUN/FOS complex which forms at the AP1 promoter site; required for synergistic transcriptional activity in response to TGF-beta. May act as a tumor suppressor. Positively regulates PDPK1 kinase activity by stimulating its dissociation from the 14-3-3 protein YWHAQ which acts as a negative regulator.

Enzyme or complex: SMAD3-SMAD4-cSKI, TGF(beta)-dependent